UMP biosynthesis via de novo pathway in Burkholderia cenocepacia (strain ATCC BAA-245 / DSM 16553 / LMG 16656 / NCTC 13227 / J2315 / CF5610) (Burkholderia cepacia (strain J2315))

Class: Pyrimidine metabolism

Sub-pathway: (S)-dihydroorotate from bicarbonate
Step 2 of 3: Aspartate carbamoyltransferase catalytic subunit, gene pyrB (BceJ2315_30840), UniProt B4ECT0, EC 2.1.3.2
  carbamoyl phosphate + L-aspartate = N-carbamoyl-L-aspartate + phosphate + H(+) [RHEA:20013]
  Evidence for the pathway: by sequence model

Sub-pathway: orotate from (S)-dihydroorotate (quinone route)
Step 1 of 1: Dihydroorotate dehydrogenase (quinone), gene pyrD (BceJ2315_15750), UniProt B4E8N4, EC 1.3.5.2
  (S)-dihydroorotate + a quinone = orotate + a quinol [RHEA:30187]
  Cofactors: FMN
  Location: Cell membrane; Peripheral membrane protein
  Function: Catalyzes the conversion of dihydroorotate to orotate with quinone as electron acceptor.
  Evidence for the pathway: by sequence model
